YARS2 (Homo sapiens): relations recorded in HumanCyc
The pairs below are inferred automatically from reactions and complexes. Any citations are for those, not for the pair itself.

YARS2 catalyses a step that follows the step catalysed by IYD [PMID 25395621]; PAH [PMID 3298976]; SLC3A2; SLC7A5.
YARS2 catalyses a step that precedes the step catalysed by AK1; AK2; AK3 [PMID 218813, 15779907]; AK4; AK5 [PMID 10215863]; AK7; AK8; AMPD1; AMPD2 [PMID 7646062, 15646034]; AMPD3; NT5C1A [PMID 8967393, 11133996]; NT5C1B; NT5C2; NT5C3A; NT5E.